PNPT1
Organism: Homo sapiens

Complexes listed under this subunit:
- PNPT1 x4 [PDB; PDB:9kjt, PDB:9kjr, PDB:3u1k, PDB:5zf6]
- Mitochondrial degradosome complex: SUPV3L1, PNPT1 [ComplexPortal; PMID 19509288, 14755292, 30301808]